Olfr1425 (MGI:MGI:3031259)
Organism: Mus musculus
Type: Gene Ontology causal activity model

Annotated activities:
- Or4d10 acts causally upstream of or within G protein-coupled receptor signaling pathway [sequence alignment: PMID 14611657]
- Or4d10 acts causally upstream of or within sensory perception of smell [sequence alignment: PMID 14611657]
- Or4d10 has olfactory receptor activity [sequence alignment: PMID 14611657]
Other statements:
- Or4d10 (located in membrane) [sequence alignment: PMID 14611657]